EC 1.1.1.289: sorbose reductase

Class: Oxidoreductases (EC 1.-.-.-) > Acting on the CH-OH group of donors (EC 1.1.-.-) > With NAD(+) or NADP(+) as acceptor (EC 1.1.1.-)
Reaction catalysed:
- D-sorbitol + NADP(+) = keto-L-sorbose + NADPH + H(+)
Rhea reactions: D-sorbitol + NADP(+) = keto-L-sorbose + NADPH + H(+) (RHEA:14609)
Comments:
- The reaction occurs predominantly in the reverse direction.
- This enzyme can also convert D-fructose into D-mannitol, but more slowly.
Pathways recorded on its proteins:
- Carbohydrate degradation; L-sorbose degradation (1)

Swiss-Prot proteins (1 in 1 organisms):
- Candida albicans (strain SC5314 / ATCC MYA-2876) (Yeast): SOU1 (P87219)
